trimethylarsine (cpd39803) in ModelSEED biochemistry

formula C3H9As, charge 0; SMILES C[As](C)C; InChIKey HTDIUWINAKAPER-UHFFFAOYSA-N

Synonyms: (CH3)3As; AsMe3; Gosio gas; TMA(III); trimethylarsane; trimethylarsenic

MetaCyc CPD-22659; ChEBI 27130

Formed in:
- 3 S-Adenosyl-L-methionine + 3 thioredoxin-dithiol + arsenic triglutathione <=> 3 S-Adenosyl-homocysteine + 3 GSH + 3 H+ + 3 trdox + trimethylarsine (rxn56713)
- S-Adenosyl-L-methionine + Red-Thioredoxin + a dimethylarsenite-[arsenite methyltransferase] <=> S-Adenosyl-homocysteine + Ox-Thioredoxin + trimethylarsine + an [arsenite methyltransferase] (rxn58063)
- 3 S-Adenosyl-L-methionine + 3 Red-Thioredoxin + arsenic triglutathione <=> 3 S-Adenosyl-homocysteine + 3 GSH + 3 H+ + 3 Ox-Thioredoxin + trimethylarsine (rxn58276)
Consumed in:
- H2O2 + trimethylarsine => H2O + trimethylarsine oxide (rxn59941)